Biogenic amine synthesis
Organism: Bos taurus. WikiPathways WP3168.
This pathway was inferred from Homo sapiens pathway WP550 with a 100.0% conversion rate.
Classified as: biogenic amine biosynthetic pathway; amine neurotransmitter metabolic pathway

Biogenic amines are one of two broad classes of classical neurotransmitters (the other being amino acids) and include: acetylcholine, serotonin, histamine, and the catecholamines epinephrine, norepinephrine, and dopamine.

Source: http://www.whatislife.com/reader2/Metabolism/pathway/Neurotransmitter.html

Interactions (the order is not curated; it follows the arrows of the diagram):
1. Phenylalanine leads to Tyrosine (catalysed by PAH)
2. Tyrosine leads to L-DOPA (catalysed by TH)
3. L-DOPA leads to Dopamine (catalysed by DDC)
4. Dopamine leads to Norepinephrine (catalysed by DBH)
5. Norepinephrine leads to Epinephrine (catalysed by PNMT)
6. Tryptophan leads to 5-hydroxy-tryptophan (catalysed by TPH1)
7. 5-hydroxy-tryptophan leads to Serotonin (catalysed by DDC)
8. Serotonin leads to Acetylserotonin (catalysed by AANAT)
9. Acetylserotonin leads to Melatonin (catalysed by ASMT)
10. Choline leads to Acetylcholine (catalysed by CHAT)
11. Glutamate leads to GABA (catalysed by (GAD2, GAD1))
12. Histidine leads to Histamine (catalysed by (DDC, HDC))

Genes and proteins (15): GAD2, DDC, TPH1, HDC, DBH, TH, PNMT, ACHE, COMT, PAH, CHAT, AANAT, GAD1, MAOA, ASMT

Metabolites: Choline (CAS 62-49-7), Epinephrine (HMDB0000068), 5-hydroxy-tryptophan (CAS 4350-09-8), Acetylserotonin (CAS 1210-83-9), GABA (HMDB0000112), L-DOPA (CAS 59-92-7), Histidine (CAS 71-00-1), Dopamine (CAS 62-31-7), Acetylcholine (CAS 51-84-3), Tyrosine (CAS 60-18-4), Serotonin (CAS 50-67-9), Phenylalanine (CAS 63-91-2), Melatonin (HMDB0001389), Glutamate (CAS 56-86-0), Tryptophan (CAS 73-22-3), Norepinephrine (CAS 51-41-2), Histamine (CAS 51-45-6)

Diagram labels: Synthesis pathways for biogenic amines follow solid arrows through enzymatic steps, while degradation steps follow dashed arrows.
References:
- Purves, Dale et al. (2001) The Biogenic Amines Neuroscience. URL https://www.ncbi.nlm.nih.gov/books/NBK11035/